Pathway figure: Summary of the effects of different diets on whole body metabolism
Paper: Animal models of metabolic syndrome: a review. Sok Kuan Wong, et al. Nutr Metab (Lond). 2016;13:65. PMC5050917, F1

Caption: Summary of the effects of different diets on whole body metabolism. a High-fructose diet intake interferes glycolytic pathway by bypassing the rate-controlling step, the conversion of glucose-6-phosphate into fructose-1,6-bisphosphate. Phosphofructokinase acts as a negative regulator for glucose metabolism and allows fructose to enter the glycolytic pathway continuously to produce pyruvate, lactate, glycerol and acyl-glycerol. b When plenty of glucose is available during high dietary carbohydrate, glucose utilizing pathways are initiated: breakdown of glucose by glycolysis, conversion of glucose into glycogen via glycogenesis, and production of insulin which acts on adipose tissue to promote fatty acids synthesis. c Consumption of high-sucrose diet: sucrose separates into fructose and glucose molecules and enters their specific mechanisms as stated earlier. d Fats undergo lipolysis, glycerol and fatty acids are released into the blood. However, fatty acids released during lipolysis are re-esterified to form triglyceride. Overproduction of triglyceride through excessive intake of various nutrients is likely to cause accumulation of triglyceride in the liver, which will further lead to hepatic insulin resistance (reduced insulin sensitivity)
